GSTA3 (glutathione S-transferase alpha 3)
Signalling relations curated in SPIKE. Organism: Homo sapiens.

- Member of: Cytosolic GST [cytosol] (family)